Pathway: XMP biosynthesis via salvage pathway
Organism: Brucella suis (strain ATCC 23445 / NCTC 10510)

Class: Purine metabolism

Sub-pathway: XMP from xanthine
Step 1 of 1: Xanthine-guanine phosphoribosyltransferase, gene gpt (BSUIS_A1089), UniProt B0CGJ6, EC 2.4.2.-, 2.4.2.22
  guanine + 5-phospho-alpha-D-ribose 1-diphosphate => GMP + diphosphate [RHEA:25424]
  xanthine + 5-phospho-alpha-D-ribose 1-diphosphate => XMP + diphosphate [RHEA:10800]
  hypoxanthine + 5-phospho-alpha-D-ribose 1-diphosphate => IMP + diphosphate [RHEA:17973]
  Cofactors: Mg(2+)
  Location: Cell inner membrane; Peripheral membrane protein
  Function: Purine salvage pathway enzyme that catalyzes the transfer of the ribosyl-5-phosphate group from 5-phospho-alpha-D-ribose 1-diphosphate (PRPP) to the N9 position of the 6-oxopurines guanine and xanthine to form the corresponding ribonucleotides GMP (guanosine 5'-monophosphate) and XMP (xanthosine 5'-monophosphate), with the release of PPi. To a lesser extent, also acts on hypoxanthine.
  Evidence for the pathway: by sequence model
